BioModels BIOMD0000000356: Nyman2011_M3Hierarachical_InsulinGlucosedynamics

Organism: Homo sapiens
Publication: PMID 21572040
Annotated as: GO:0061178

This a model from the article:
A Hierarchical Whole-body Modeling Approach Elucidates the Link between in Vitro Insulin Signaling and in Vivo Glucose Homeostasis.
Nyman E, Brannmark C, Palmer R, Brugard J, Nystrom FH, Stralfors P, Cedersund G.J Biol Chem.2011 Jul 22;286(29):26028-41. 21572040,
Abstract:
Type 2 diabetes is a metabolic disease that profoundly affects energy homeostasis. The disease involves failure at several levels and subsystems and is characterized by insulin resistance in target cells and tissues (i.e. by impaired intracellular insulin signaling). We have previously used an iterative experimental-theoretical approach to unravel the early insulin signaling events in primary human adipocytes. That study, like most insulin signaling studies, is based on in vitro experimental examination of cells, and the in vivo relevance of such studies for human beings has not been systematically examined. Herein, we develop a hierarchical model of the adipose tissue, which links intracellular insulin control of glucose transport in human primary adipocytes with whole-body glucose homeostasis. An iterative approach between experiments and minimal modeling allowed us to conclude that it is not possible to scale up the experimentally determined glucose uptake by the isolated adipocytes to match the glucose uptake profile of the adipose tissue in vivo. However, a model that additionally includes insulin effects on blood flow in the adipose tissue and GLUT4 translocation due to cell handling can explain all data, but neither of these additions is sufficient independently. We also extend the minimal model to include hierarchical dynamic links to more detailed models (both to our own models and to those by others), which act as submodules that can be turned on or off. The resulting multilevel hierarchical model can merge detailed results on different subsystems into a coherent understanding of whole-body glucose homeostasis. This hierarchical modeling can potentially create bridges between other experimental model systems and the in vivo human situation and offers a framework for systematic evaluation of the physiological relevance of in vitro obtained molecular/cellular experimental data.

Compartments: default (size 1)

Species
- r0: initial 9.9682; UniProt P06213 INSR
- r1: initial 0.0221366; UniProt P06213 INSR
- r2: initial 0.00934921; UniProt P06213 INSR
- r11: initial 1.22887e-05; UniProt P06213 INSR
- r12: initial 1.03764e-05; UniProt P06213 INSR
- r22: initial 2.18683e-06; UniProt P06213 INSR
- r1x2: initial 1.36476e-06; UniProt P06213 INSR
- r11x2: initial 1.51514e-09; UniProt P06213 INSR
- r1x22: initial 6.39352e-10; UniProt P06213 INSR
- r1x22d: initial 5.59231e-20; UniProt P06213 INSR
- r11x22: initial 1.78726e-14; UniProt P06213 INSR
- rend: initial 3.31712e-05; Reactome REACT_3809.1
- rendP: initial 0.000212534; Reactome REACT_3809.1
- iendIR: initial 7.25519e-06; Reactome REACT_4836.1
- iend: initial 1.13228e-06; Reactome REACT_3655.2
- rPbasal: initial 3.8723e-05; Reactome REACT_3057.1
- IRS: initial 9.99982; UniProt P35568 IRS1; Reactome REACT_2507.1
- IRSiP: initial 0.000177464; UniProt P35568 IRS1; Reactome REACT_3893.1
- X: initial 9.92463; CHEBI:36080
- X_P: initial 0.0753676; CHEBI:36080
- PI3K: initial 9.97578; InterPro IPR015433; Reactome REACT_4240.1
- PI3K_: initial 0.0242164; Reactome REACT_4240.1
- PDK1: initial 8.65877; UniProt O15530 PDPK1; Reactome REACT_2603.3
- PDK1_: initial 1.34123; UniProt O15530 PDPK1
- PKC: initial 3.60284e-05; UniProt P13678 Pkc98E
- PKC_P: initial 9.99996; UniProt P13678 Pkc98E
- PKB: initial 9.90193; UniProt P31749 AKT1
- PKB_P: initial 0.0980686; UniProt P31749 AKT1
- mTOR: initial 0.0201915; UniProt P42345 MTOR; Reactome REACT_7426.1
- mTOR_: initial 9.97981; UniProt P42345 MTOR
- GLUT4_C: initial 9.99317; UniProt P14672 SLC2A4
- GLUT4_M: initial 0.00683169; UniProt P14672 SLC2A4

Reactions
1. R1: r0 => r1
   rate = 2 * a1 * S1 * r0
   GO:0043559
2. R2: r0 => r2
   rate = 2 * a2 * S1 * r0
   GO:0043559
3. R3: r1 => r11
   rate = a1 * S1 * r1
   GO:0043559
4. R4: r2 => r12
   rate = a1 * S1 * r2
   GO:0043559
5. R5 (dissociation): r1 => r0
   rate = d1 * r1
6. R6: r1 => r12
   rate = a2 * S1 * r1
   GO:0043559
7. R7: r2 => r22
   rate = a2 * S1 * r2
   GO:0043559
8. R8 (dissociation): r2 => r0
   rate = d2 * r2
9. R9: r1 => r1x2
   rate = Kcr * r1
   GO:0043559
10. R10: r2 => r1x2
   rate = Kcr * r2
   GO:0043559
11. R11: r1x2 => r11x2
   rate = a1 * S1 * r1x2
   GO:0043559
12. R12: r11 => r1
   rate = 2 * d1 * r11
   GO:0043559
13. R13: r12 => r2
   rate = d1 * r12
   GO:0043559
14. R14: r1x2 => r1x22
   rate = a2 * S1 * r1x2
   GO:0043559
15. R15: r12 => r1
   rate = d2 * r12
   GO:0043559
16. R16: r22 => r2
   rate = 2 * d2 * r22
   GO:0043559
17. R17: r11 => r11x2
   rate = 2 * Kcr * r11
   GO:0043559
18. R18: r12 => r1x22
   rate = Kcr * r12
   GO:0043559
19. R19: r1x2 => r1
   rate = d2 * r1x2
   GO:0043559
20. R20: r12 => r11x2
   rate = Kcr * r12
   GO:0043559
21. R21: r22 => r1x22
   rate = 2 * Kcr * r22
   GO:0043559
22. R22: r1x2 => r2
   rate = d1 * r1x2
   GO:0043559
23. R23: r1x2 => r1x22d
   rate = a2 * S2 * r1x2
   GO:0043559
24. R24: r11x2 => r1x2
   rate = d1 * r11x2
   GO:0043559
25. R25: r1x22 => r1x2
   rate = d2 * r1x22
   GO:0043559
26. R26: r11x2 => r11
   rate = d2 * r11x2
   GO:0043559
27. R27: r1x22 => r12
   rate = d2 * r1x22
   GO:0043559
28. R28: r11x2 => r12
   rate = d1 * r11x2
   GO:0043559
29. R29: r1x22 => r22
   rate = d1 * r1x22
   GO:0043559
30. R30: r1x22 => r11x22
   rate = a1 * S1 * r1x22
   GO:0043559
31. R31: r11x2 => r11x22
   rate = a2 * S1 * r11x2
   GO:0043559
32. R32: r1x22 => r1x22d
   rate = K4 * S1 * r1x22
   GO:0043559
33. R33: r1x22d => r1x22
   rate = K8 * r1x22d
   GO:0043559
34. R34: r1x22d => r1x2
   rate = d2 * r1x22d
   GO:0043559
35. R35: r11x22 => r1x22
   rate = d1 * r11x22
   GO:0043559
36. R36: r11x22 => r11x2
   rate = d2 * r11x22
   GO:0043559
37. R37 (transport): rend => r0
   rate = Kex * rend
   GO:0031623
38. R38 (transport): iend => (nothing)
   rate = Kex * iend
   Reactome REACT_3655.2
39. R39 (transport): r1x2 => rendP + iendIR
   rate = Kend * r1x2
   GO:0031623
40. R40 (transport): r11x2 => rendP + 2 iendIR
   rate = Kend * r11x2
   GO:0031623
41. R41 (transport): r1x22 => rendP + 2 iendIR
   rate = Kend * r1x22
   GO:0031623
42. R42 (transport): r1x22d => rendP + 3 iendIR
   rate = Kend * r1x22d
   GO:0031623
43. R43 (transport): r11x22 => rendP + 3 iendIR
   rate = Kend * r11x22
   GO:0031623
44. R44 (dephosphorylation): rendP => rend
   modifier: X_P (raises the rate)
   rate = (Kdp + Kcat * X_P / (Km + X_P)) * rendP
   GO:0016311
45. R45: iendIR => iend
   modifier: X_P (raises the rate)
   rate = (Kdp + Kcat * X_P / (Km + X_P)) * iendIR
   GO:0038020
46. R46 (phosphorylation): r0 => rPbasal
   rate = kfbasal * r0
   GO:0016310
47. R47 (dephosphorylation): rPbasal => r0
   rate = krbasal * rPbasal
   GO:0016311
48. R48 (transport): rPbasal => rendP
   rate = Kend * rPbasal
   GO:0031623
49. v2f (phosphorylation): IRS => IRSiP
   modifiers: PKC_P (raises the rate), mTOR (raises the rate), r11x2, r11x22, r1x2 (raises the rate), r1x22, r1x22d, rPbasal (raises the rate), rendP (raises the rate)
   rate = k21 * IRS * (r1x2 + r11x2 + r1x22 + r1x22d + r11x22 + rPbasal + k22 * rendP) * (1 + k23 * PKC_P + k24 * mTOR)
   Reactome REACT_342.3, GO:0006468
50. v2b (dephosphorylation): IRSiP => IRS
   rate = k2b * IRSiP
   Reactome REACT_1810.2, GO:0006470
51. v3f (phosphorylation): X => X_P
   modifier: IRSiP (raises the rate)
   rate = k3f * X * IRSiP
   GO:0006468
52. v3b (dephosphorylation): X_P => X
   rate = k3b * X_P
   GO:0006470
53. v4f (phosphorylation): PI3K => PI3K_
   modifier: IRSiP (raises the rate)
   rate = k4f * PI3K * IRSiP
   GO:0005942, GO:0006468
54. v4b (dephosphorylation): PI3K_ => PI3K
   rate = k4b * PI3K_
   GO:0006470, GO:0005942
55. v5f (phosphorylation): PDK1 => PDK1_
   modifier: PI3K_ (raises the rate)
   rate = k5f * PDK1 * PI3K_
   GO:0016310
56. v5b (dephosphorylation): PDK1_ => PDK1
   rate = k5b * PDK1_
   GO:0016311
57. v6f (phosphorylation): PKC => PKC_P
   modifier: PDK1_ (raises the rate)
   rate = k6f * PKC * PDK1_
   GO:0016310, GO:0007205
58. v6b (dephosphorylation): PKC_P => PKC
   rate = k6b * PKC_P
   GO:0016311
59. v7f (phosphorylation): PKB => PKB_P
   modifier: PDK1_ (raises the rate)
   rate = k7f * PKB * PDK1_
   GO:0016310
60. v7b (dephosphorylation): PKB_P => PKB
   rate = k7b * PKB_P
   GO:0016311
61. v8f (phosphorylation): mTOR => mTOR_
   modifier: PKB_P (raises the rate)
   rate = k8f * mTOR * PKB_P
   GO:0016310
62. v8b (dephosphorylation): mTOR_ => mTOR
   rate = k8b * mTOR_
   GO:0016311
63. v9f: GLUT4_C => GLUT4_M
   modifiers: PKB_P (raises the rate), PKC_P (raises the rate)
   rate = k91 * GLUT4_C * PKC_P + k92 * GLUT4_C * PKB_P + k5BasicWb * GLUT4_C
   GO:0006839
64. v9b: GLUT4_M => GLUT4_C
   rate = k9b * GLUT4_M
   GO:0006839

Rules and equations
- vglucoseuptake = k_glut1 * G_t / (KmG1 + G_t) + k_glut4 * GLUT4_M * G_t / (KmG4 + G_t) + kbf * (INS + 5)
- KD = 7e-06
- S2 = 0
- S1 = (INS + 5) * 1e-12
- K4 = 1400
- K8 = 0.01
- aa = 5 / 2 / (1 - b) / D
- cc = 5 / 2 / d / D
- EGP = k_p1 - k_p2 * G_p - k_p3 * I_d - k_p4 * I_po
- V_mmax = (1 - part) * (V_m0 + V_mX * INS)
- E = 0
- S = gamma * I_po
- I = I_p / V_I
- G = G_p / V_G
- HE = (-m_5) * S + m_6
- m_3 = HE * m_1 / (1 - HE)
- Q_sto = Q_sto1 + Q_sto2
- Ra = f * k_abs * Q_gut / BW
- k_empt = k_min + (k_max - k_min) / 2 * (tanh(aa * (Q_sto - b * D)) - tanh(cc * (Q_sto - d * D)) + 2)
- U_idm = V_mmax * G_t / (K_m0 + G_t)
- U_id = U_idm + vglucoseuptake
- U = U_ii + U_id
- S_po = Y + K * (EGP + Ra - E - U_ii - k_1 * G_p + k_2 * G_t) / V_G + S_b
- d(G_p)/dt = EGP + Ra - E - U_ii - k_1 * G_p + k_2 * G_t
- d(G_t)/dt = -U_id + k_1 * G_p - k_2 * G_t
- d(I_l)/dt = (-m_1) * I_l - m_3 * I_l + m_2 * I_p + S
- d(I_p)/dt = (-m_2) * I_p - m_4 * I_p + m_1 * I_l
- d(Q_sto1)/dt = (-k_gri) * Q_sto1
- d(Q_sto2)/dt = (-k_empt) * Q_sto2 + k_gri * Q_sto1
- d(Q_gut)/dt = (-k_abs) * Q_gut + k_empt * Q_sto2
- d(I_1)/dt = (-k_i) * (I_1 - I)
- d(I_d)/dt = (-k_i) * (I_d - I_1)
- d(INS)/dt = (-p_2U) * INS + p_2U * (I - I_b)
- d(I_po)/dt = (-gamma) * I_po + S_po
- d(Y)/dt = (-alpha) * (Y - beta * (G - G_b))

Parameters
a1 = 4.48251e+08; a2 = 4.32189e+06; d1 = 0.772261; d2 = 0.0122058; Kcr = 0.00136404; Kex = 37.0819; Kend = 30.6825; Kdp = 0.000950083; Kcat = 237.519; Km = 3.01819; kfbasal = 0.497522; krbasal = 128043
k21 = 0.00964586; k22 = 2374.98; k23 = 0.119903; k24 = 0.943086; k2b = 608.584; k3f = 8.11194; k3b = 0.18953; k4f = 384886; k4b = 28137.1; k5f = 64300.1; k5b = 10052.5; k6f = 1.60942e+07
k6b = 77.7712; k7f = 4174.63; k7b = 565342; k8f = 1.51576e+06; k8b = 300.751; k91 = 8.14e-08; k92 = 0.0280831; k9b = 4.02976; k5Basic = 0.204034; k5BasicWb = 2.34e-08; k_glut4 = 31.4211; k_glut1 = 0.296665
KmG1 = 132.77; KmG4 = 70.4032; kbf = 0.00311939; V_G = 1.88; k_1 = 0.065; k_2 = 0.079; G_b = 95; V_I = 0.05; m_1 = 0.19; m_2 = 0.484; m_4 = 0.194; m_5 = 0.0304
m_6 = 0.6471; HE_b = 0.6; I_b = 25; S_b = 1.8; S_b_minus = -1.8; k_max = 0.0558; k_min = 0.008; k_abs = 0.057; k_gri = 0.0558; f = 0.9; b = 0.82; d = 0.01
BW = 78; k_p1 = 2.7; k_p2 = 0.0021; k_p3 = 0.009; k_p4 = 0.0618; k_i = 0.0079; U_ii = 1; V_m0 = 2.5; V_mX = 0.047; K_m0 = 225.59; p_2U = 0.0331; part = 0.2
K = 2.3; alpha = 0.05; beta = 0.11; gamma = 0.5; k_e1 = 0.0005; k_e2 = 339; D = 78000; G_p = 178; G_t = 135; I_l = 4.5; I_p = 1.25; Q_sto1 = 78000
Q_sto2 = 0; Q_gut = 0; I_1 = 25; I_d = 25; INS = 0; I_po = 3.6; Y = 0